Reaction: Lipophosphonoglycan <-> 1-Hydroxy-2-aminoethylphosphonate (SABIO-RK)
Pathways: Phosphonate and phosphinate metabolism
KEGG Reaction: R04924